EC 3.2.1.78: mannan endo-1,4-beta-mannosidase (BRENDA) (part 3 of 7)
Reaction: Manbeta(1-4)Manbeta(1-4)Manbeta(1-4)Manbeta(1-4)Man + H2O = Manbeta(1-4)Manbeta(1-4)Man + Manbeta(1-4)Man

Duruksu, G.; Ozturk, B.; Biely, P.; Bakir, U.; Ogel, Z.B. Cloning, expression and characterization of endo-beta-1,4-mannanase from Aspergillus fumigatus in Aspergillus sojae and Pichia pastoris (2009), Biotechnol. Prog., 25, 271-276.
Organisms: Aspergillus fumigatus
Protein: manF (Q4WBS1)
Specific activity: 350 µmol/min/mg
Subunits: x * 60000, SDS-PAGE, recombinant enzyme
Molecular weight: 60000 Da (x * 60000, SDS-PAGE, recombinant enzyme)
pH optimum: 4.5 (recombinant enzyme expressed in Aspergillus sojae); 5.2 (recombinant enzyme expressed in Pichia pastoris)
Temperature optimum: 45 °C (recombinant enzyme expressed in Pichia pastoris); 60 °C (recombinant enzyme expressed in Aspergillus sojae)
Thermal stability: 40 °C (recombinant enzyme expressed in Aspergillus sojae); 50 °C (recombinant enzyme expressed in Pichia pastoris)
Cloning: expression in Aspergillus sojae and Pichia pastoris

Song, J.M.; Nam, K.W.; Kang, S.G.; Kim, C.G.; Kwon, S.T.; Lee, Y.H. Molecular cloning and characterization of a novel cold-active beta-1,4-D-mannanase from the Antarctic springtail, Cryptopygus antarcticus (2008), Comp. Biochem. Physiol. B, 151, 32-40.
Organisms: Cryptopygus antarcticus
Protein: B4XC07
Substrates and products: locust bean gum + H2O -> ?
Metals and ions: Ca2+ (5 mM, 228% of initial activity); Cu2+ (5 mM, 151% of initial activity); Mg2+ (5 mM, 178% of initial activity); Zn2+ (5 mM, 220% of initial activity)
Inhibitors (-): Ag+ (5 mM, 24.8% residual activity); Hg2+ (5 mM, 16.4% residual activity); Mn2+ (5 mM, 32% residual activity)
Specific activity: 416.3 µmol/min/mg (30°C, pH 3.5)
pH optimum: 3.5
pH range: 2.5-6 (more than 50% of maximum activity)
Temperature optimum: 30 °C
Temperature range: 5 °C (20-40% of maximum activity)
pH stability: 7 (inactivation above)
Thermal stability: 45 °C (half-life less than 10 min)
Cloning: exprression in Escherichia coli fused with thioredoxin gene

van Zyl, P.J.; Moodley, V.; Rose, S.H.; Roth, R.L.; van Zyl, W.H. Production of the Aspergillus aculeatus endo-1,4-beta-mannanase in A. niger (2009), J. Ind. Microbiol. Biotechnol., 36, 611-617.
Organisms: Aspergillus aculeatus, Aspergillus aculeatus MRC11624
pH optimum: 3.8 [Aspergillus aculeatus]
Temperature optimum: 75-80 °C [Aspergillus aculeatus]
Thermal stability: 60 °C (5 h, more than 50% residual activity) [Aspergillus aculeatus]; 80 °C (2 min, complete loss of activity) [Aspergillus aculeatus]
Cloning: expression in Aspergillus niger [Aspergillus aculeatus]
Application: synthesis (production of enzyme by expression in Aspergillus niger under control of the Aspergillus niger glyceraldehyde-3-phosphate dehydrogenase promoter gpdP and the Aspergillus awamori glucoamylase terminator glaAT. The glucose concentration and the organic nitrogen source have an effect on both the volumetric enzyme activity and the specific enzyme activity. The highest mannanase activity levels of 16596 nkat ml-1 and 574 nkat mg-1 dcw are obtained for Aspergillus niger when cultivated in a process-viable medium containing corn steep liquor as the organic nitrogen source and high glucose concentrations) [Aspergillus aculeatus]

Li, Y.; Yang, P.; Meng, K.; Wang, Y.; Luo, H.; Wu, N.; Fan, Y.; Yao, B. Gene cloning, expression, and characterization of a novel beta-mannanase from Bacillus circulans CGMCC 1416 (2008), J. Microbiol. Biotechnol., 18, 160-166.
Organisms: Niallia circulans, Niallia circulans CGMCC 1416
Protein: Q49HI4 [Niallia circulans, Niallia circulans CGMCC 1416]
Substrates and products: guar gum + H2O -> ? (product: 26% of the activity with locust bean gum) [Niallia circulans, Niallia circulans CGMCC 1416]; locust bean gum + H2O -> ? (product: hydrolysis products are mainly oligosaccharides plus one monosaccharide) [Niallia circulans, Niallia circulans CGMCC 1416]; no substrate: soluble starch, methylcellulose [Niallia circulans, Niallia circulans CGMCC 1416]
Metals and ions: Ca2+ (1 mM, 124% of initial activity) [Niallia circulans]; Co2+ (1 mM, 112% of initial activity) [Niallia circulans]; Li+ (1 mM, 112% of initial activity) [Niallia circulans]
Inhibitors (-): Ag+ (1 mM, 2% residual activity) [Niallia circulans]; Cu2+ (1 mM, 12% residual activity) [Niallia circulans]; Hg2+ (1 mM, 8% residual activity) [Niallia circulans]
Specific activity: 481.5 µmol/min/mg [Niallia circulans]
Subunits: x * 31000, SDS-PAGE [Niallia circulans]
Molecular weight: 31000 Da (x * 31000, SDS-PAGE) [Niallia circulans]
pH optimum: 7.6 [Niallia circulans]
pH range: 6.8-8 (more than 75% of maximum activity) [Niallia circulans]
Temperature optimum: 58 °C [Niallia circulans]
Thermal stability: 50 °C (retains 90% of its activity after incubation for 60 min) [Niallia circulans]; 60 °C (but no activity remains after incubation for 20 min) [Niallia circulans]
Cloning: expression in Escherichia coli [Niallia circulans]

Yan, X.X.; An, X.M.; Gui, L.L.; Liang, D.C. From structure to function: insights into the catalytic substrate specificity and thermostability displayed by Bacillus subtilis mannanase BCman (2008), J. Mol. Biol., 379, 535-544.
Organisms: Bacillus subtilis
Protein: Q5PSP8 (isoform BCman-GH26)
Substrates and products: glucomannan + H2O -> ? (from konjac flour); ivory nut mannan + H2O -> ?; locust bean gum + H2O -> ?; no substrates: mannobiose, mannotriose, mannotetraose, mannohexaose
kcat: turnover numbers are 61.2 per s, substrate locust bean gum, wild-type, 75.1 per s, konjac flour, wild-type, 11 per s, ivory nut mannan, wild-type, 1.97 per s, locust bean gum, mutant E167A, 26.5 per s, locust bean gum, mutant H1A/H23A, respectively, at 37°C, pH 7.0
Variants: E167A (about 60% loss of catalytic efficiency); E266A (complete loss of activity); H1A/H23A (about 10% loss of catalytic efficiency)
Crystal structure: to 1.45 A resolution, crystal shows a typical (beta/alpha)8 folding type. The catalytic acid/base Glu167 and nucleophile Glu266 are positioned on the beta4 and beta7 strands, respectively

Li, J.; Bewley, J.D.; Hua, Z.; Zheng, W.; Wang, A. Model and molecular dynamic simulations of active and inactive endo-beta-1,4-mannanase in tomato fruit (2008), Protein J., 27, 363-370.
Organisms: Solanum lycopersicum
Protein: MAN4 (Q8L5J1)
Source tissue: fruit
Variants: the cultivar Walter displays an inactive enzyme due to the absence of the C-terminal four amino acid residues 394-399, SerLysLeuSer. The inactive form has a lower stability than the active one. The loss of amino acids from the C-terminal end of the protein indirectly affects the conformation of the catalytic Glu318 residue and stability of active site because of interactions between residues at the C-terminus and the rest of protein
Crystal structure: molecular dynamic simulation of wild-type and mutant lacking the C-terminal amino acid residues 394-399, SerLysLeuSer. The inactive form has a lower stability than the active one. The loss of amino acids from the C-terminal end of the protein indirectly affects the conformation of the catalytic Glu318 residue and stability of active site because of interactions between residues at the C-terminus and the rest of protein

Blibech, M.; Ghorbel, R.E.; Fakhfakh, I.; Ntarima, P.; Piens, K.; Bacha, A.B.; Chaabouni, S.E. Purification and characterization of a low molecular weight of beta-mannanase from Penicillium occitanis Pol6 (2010), Appl. Biochem. Biotechnol., 160, 1227-1240.
Organisms: Penicillium sp. 'occitanis', Penicillium sp. 'occitanis' Pol6
Protein: Pol6 [Penicillium sp. 'occitanis', Penicillium sp. 'occitanis' Pol6]
Substrates and products: locust bean gum + H2O -> ? [Penicillium sp. 'occitanis', Penicillium sp. 'occitanis' Pol6]; no substrate: carboxymethyl cellulose, oat spelt xylan, starch, pectin, 4-nitrophenyl-beta-D-mannopyranoside [Penicillium sp. 'occitanis', Penicillium sp. 'occitanis' Pol6]
Metals and ions: Ca2+ (2.5 mM, 10% stimulation. Inhibition at 2.0 mM) [Penicillium sp. 'occitanis']; Cu2+ (2.5 mM, 9% stimulation) [Penicillium sp. 'occitanis']
Inhibitors (-): Ca2+ (2 mM, 64% residual activity. Stimulating above 2.5 mM) [Penicillium sp. 'occitanis']; Co2+ (2.5 mM, 42% residual activity) [Penicillium sp. 'occitanis']; EDTA (2.5 mM, 77% residual activity) [Penicillium sp. 'occitanis']; Fe3+ (2.5 mM, 71% residual activity) [Penicillium sp. 'occitanis']; mannose [Penicillium sp. 'occitanis']
Specific activity: 129.3 µmol/min/mg (pH 4.0, 40°C) [Penicillium sp. 'occitanis']
Post-translational modification: glycoprotein (5% carbohydrate content) [Penicillium sp. 'occitanis']
Molecular weight: 18000 Da (SDS-PAGE) [Penicillium sp. 'occitanis']
pH optimum: 4 [Penicillium sp. 'occitanis']
Temperature optimum: 40 °C [Penicillium sp. 'occitanis']
pH stability: 2-12 [Penicillium sp. 'occitanis']
Thermal stability: 70 °C (stable for 30 min) [Penicillium sp. 'occitanis']
Names used: ManIII [Penicillium sp. 'occitanis']

Qiao, J.; Rao, Z.; Dong, B.; Cao, Y. Expression of Bacillus subtilis MA139 beta-mannanase in Pichia pastoris and the enzyme characterization (2010), Appl. Biochem. Biotechnol., 160, 1362-1370.
Organisms: Bacillus subtilis, Bacillus subtilis MA139
Protein: B5LX62 (beta-mannanase) [Bacillus subtilis, Bacillus subtilis MA139]
Substrates and products: galactomannan + H2O -> ? [Bacillus subtilis, Bacillus subtilis MA139]
Metals and ions: Cu2+ (38% residual activity) [Bacillus subtilis]; EDTA (64% residual activity) [Bacillus subtilis]; Mn2+ (53% residual activity) [Bacillus subtilis]; Zn2+ (79% residual activity) [Bacillus subtilis]
Variants: optimization of mannanase gene for expression in Pichia pastoris by substitution of 258 nucleotides with their corresponding counterparts according to the codon usage in Pichia pastoris, which has no change on the beta-mannanase amino acid sequence [Bacillus subtilis]
pH optimum: 6 [Bacillus subtilis]
pH range: 3-9 (more than 60% of maximum activity) [Bacillus subtilis]; 8 (50% of maximum activity) [Bacillus subtilis]
Temperature optimum: 50 °C [Bacillus subtilis]
Temperature range: 40 °C (about 50% of maximum activity) [Bacillus subtilis]
Thermal stability: 45 °C (30 min, 60% rsidual activity) [Bacillus subtilis]; 60 °C (30 min, complete loss of activity) [Bacillus subtilis]
Cloning: expression in Pichia pastoris [Bacillus subtilis]
Purification: recombinant enzyme [Bacillus subtilis]
Application: biotechnology (optimization of mannanase gene for expression in Pichia pastoris by substitution of 258 nucleotides with their corresponding counterparts according to the codon usage in Pichia pastoris, which has no change on the beta-mannanase amino acid sequence. Compared to the activity of wild-type, the expression enzyme of the optimized beta-mannanase gene acquires approximately 35% more activity) [Bacillus subtilis]
Names used: Beta-mannanase [Bacillus subtilis]

Hsiao, Y.M.; Liu, Y.F.; Fang, M.C.; Tseng, Y.H. Transcriptional regulation and molecular characterization of the manA gene encoding the biofilm dispersing enzyme mannan endo-1,4-beta-mannosidase in Xanthomonas campestris (2010), J. Agric. Food Chem., 58, 1653-1663.
Organisms: Xanthomonas campestris
Protein: XCC1778 (Q8P9S0)
Metals and ions: Ca2+ (1 mM, 119% of initial activity); Mg2+ (1 mM, 118% of initial activity)
Activators (+): 2-mercaptoethanol (1 mMm, 121% of initial activity); Triton X-100 (1%, 123% of initial activity)
Inhibitors (-): Ag+ (1 mM, 18% residual activity); Al3+ (1 mM, 31% residual activity); Cu2+ (1 mM, 2% residual activity); Fe3+ (1 mM, 37% residual activity); Hg2+ (1 mM, 1% residual activity); Zn2+ (1 mM, 16% residual activity)
Expression: up-regulated (isoform manA transcription is positively regulated by Clp and RpfF and induced by locust bean gum)
Variants: mutant MG17 is catalytically inactive, mutant protein is present at wild-type molecular mass
Subunits: x * 33000, SDS-PAGE and calculated
Molecular weight: 33000 Da (x * 33000, SDS-PAGE and calculated)
pH optimum: 7
Temperature optimum: 37 °C
Cloning: expression in Escherichia coli
Purification: recombinant enzyme

Abdeshahian, P.; Samat, N.; Hamid, A.A.; Yusoff, W.M. Utilization of palm kernel cake for production of beta-mannanase by Aspergillus niger FTCC 5003 in solid substrate fermentation using an aerated column bioreactor (2010), J. Ind. Microbiol. Biotechnol., 37, 103-109.
Organisms: Aspergillus niger, Aspergillus niger FTCC 5003
Substrates and products: palm kernel cake + H2O -> ? [Aspergillus niger, Aspergillus niger FTCC 5003]
Application: synthesis (production of beta-mannanase using palm kernel cake as substrate in solid substrate fermentation. Optimal conditions are incubation temperature of 32°C, initial moisture level of 59% and aeration rate of 0.5 l/min, resulting in a beta-mannanase yield of 2231.26 U/g) [Aspergillus niger]; synthesis (production of beta-mannanase from palm kernel cake as a substrate in solid substrate fermentation. A statistical model suggests that the optimal conditions for attaining the highest level of beta-mannanase are incubation temperature of 32°C, initial moisture level of 59% and aeration rate of 0.5 l/min. A beta-mannanase yield of 2231.26 U/g is obtained under these optimal conditions) [Aspergillus niger]

Naganagouda, K.; Salimath, P.V.; Mulimani, V.H. Purification and characterization of endo-beta-1,4 mannanase from Aspergillus niger gr for application in food processing industry (2009), J. Microbiol. Biotechnol., 19, 1184-1190.
Organisms: Aspergillus niger
Protein: strain gr
Substrates and products: copra mannan + H2O -> ? (90% of the activity with locust bean gum); guar gum + H2O -> ? (90% of the activity with locust bean gum); locust bean gum + H2O -> ?
Inhibitors (-): Ag+ (complete inhibition); Cu2+ (complete inhibition); Hg2+ (complete inhibition); not inhibitory: EDTA, phenyl methyl sulfonyl fluoride, 1,10-phenanthroline; N-bromosuccinimide (complete inhibition); Zn2+ (68% residual activity)
KM: Km values for locust bean gum, guar gum, and copra mannan, are 0.11, 0.28, and 0.33 mg/ml, respectively
Specific activity: 65 µmol/min/mg (50°C)
Subunits: monomer (1 * 66000, SDS-PAGE)
Molecular weight: 65000 Da (PAGE); 66000 Da (1 * 66000, SDS-PAGE)
pH optimum: 5.5
pH range: 3-7
Temperature optimum: 55 °C
Thermal stability: 55 °C (6 h, 50% residual activity)

Wang, A.; Li, J.; Zhang, B.; Xu, X.; Bewley, J.D. Expression and location of endo-beta-mannanase during the ripening of tomato fruit, and the relationship between its activity and softening (2009), J. Plant Physiol., 166, 1672-1684.
Organisms: Solanum lycopersicum
Protein: MAN4 (Q8L5J1)
Function: physiological function (when endo-beta-mannanase activity is much reduced by RNAi and antisense RNA strategies, their firmness is higher compared to those of control fruits at the turning and orange-color stages, but at the red-ripe stage firmness is similar between the two fruit-types)
Localisation: cell wall (transient expression in onion epidermal cells of endo-beta-mannanase trancripts fused to green fluorescent protein results in the expressed enzyme being localized to the cell walls. This occurs initially during ripening in the skin and outer pericarp of the fruit, and later in the skin and throughout the pericarp)
Source tissue: fruit (isoform Man4a is expressed in the fruit cell wall at all ripening stages, but it is not active during the initial green stage. This is not due to the presence of inhibitors of its activity, nor due to changes in its mRNA sequence)
Application: agriculture (when endo-beta-mannanase activity is much reduced by RNAi and antisense RNA strategies, their firmness is higher compared to those of control fruits at the turning and orange-color stages, but at the red-ripe stage firmness is similar between the two fruit-types)
Names used: Man4A

Do, B.C.; Dang, T.T.; Berrin, J.G.; Haltrich, D.; To, K.A.; Sigoillot, J.C.; Yamabhai, M. Cloning, expression in Pichia pastoris, and characterization of a thermostable GH5 mannan endo-1,4-beta-mannosidase from Aspergillus niger BK01 (2009), Microb. Cell Fact., 8, 59.
Organisms: Aspergillus niger, Aspergillus niger BK01
Protein: B6V876 (stran BK01) [Aspergillus niger, Aspergillus niger BK01]
Substrates and products: 1,4-beta-D-mannan + H2O -> ? [Aspergillus niger, Aspergillus niger BK01]; birch wood xylan + H2O -> ? (9.1% of the activity with locust bean gum) [Aspergillus niger, Aspergillus niger BK01]; carob galactomannan + H2O -> ? [Aspergillus niger]; glucomannan + H2O -> ? [Aspergillus niger, Aspergillus niger BK01]; guar gum + H2O -> ? (18% of the activity with locust bean gum) [Aspergillus niger, Aspergillus niger BK01]; locust bean gum galactomannan + H2O -> mannobiose + glucosyl-mannosyl oligosaccharides (product: main product, with low amounts of mannotriose and higher manno-oligosaccharides) [Aspergillus niger]; negligible activity with starch, carboxymethyl cellulose, and alpha-cellulose [Aspergillus niger, Aspergillus niger BK01]
Metals and ions: Cu2+ (110% of initial activity) [Aspergillus niger]
Activators (+): EDTA (236% of initial activity) [Aspergillus niger]
Inhibitors (-): Mn2+ (35% of initial activity) [Aspergillus niger]; Sodium dodecyl sulfate (20% of initial activity) [Aspergillus niger]
KM: Km values for konjac glucomannan of low viscosity, locust bean gum galactomannan, carob galactomannan of low viscosity, and 1,4-beta-D-mannan from carob are 0.6 mg/ml, 2.0 mg/ml, 2.2 mg/ml and 1.5 mg/ml, respectively [Aspergillus niger]
kcat: 148 s-1 for 1,4-beta-D-Mannan (70°C) [Aspergillus niger]; 215 s-1 for glucomannan (70°C) [Aspergillus niger]; 292 s-1 for carob galactomannan (70°C) [Aspergillus niger]; 330 s-1 for locust bean gum galactomannan (70°C) [Aspergillus niger]
Localisation: extracellular (recombinant enzyme) [Aspergillus niger]
Post-translational modification: glycoprotein [Aspergillus niger]
Subunits: x * 53000, SDS-PAGE [Aspergillus niger]
Molecular weight: 53000 Da (x * 53000, SDS-PAGE) [Aspergillus niger]
pH optimum: 4.5-5 [Aspergillus niger]
Temperature optimum: 80 °C [Aspergillus niger]
Thermal stability: 70 °C (half-life 56 h, pH 4.0) [Aspergillus niger]
Cloning: expression in Pichia pastoris [Aspergillus niger]
Purification: recombinant enzyme [Aspergillus niger]

Songsiriritthigul, C.; Buranabanyat, B.; Haltrich, D.; Yamabhai, M. Efficient recombinant expression and secretion of a thermostable GH26 mannan endo-1,4-beta-mannosidase from Bacillus licheniformis in Escherichia coli (2010), Microb. Cell Fact., 9, 20.
Organisms: Bacillus licheniformis
Protein: D0UHB3 (gene name ydhT)
Substrates and products: beta-1,4-D-mannan + H2O -> ? (166% of the activity with locust bean gum; product: main products are manno-oligosaccharides of 2-6 residues and mannose); glucomannan + H2O -> ? (219% of the activity with locust bean gum); locust bean gum + H2O -> ? (product: main products are manno-oligosaccharides of 2-6 residues and mannose)
KM: Km values are 14.9 mg/ml, 17.5 mg/ml, and 15.2 mg/ml for glucomannan, locust bean gum and beta-D-mannan, respectively
kcat: 18200 s-1 for beta-1,4-D-mannan (50°C, pH 6.0); 21000 s-1 for glucomannan (50°C, pH 6.0); 31200 s-1 for locust bean gum (50°C, pH 6.0)
Specific activity: 1672 µmol/min/mg (50°C, pH 6.0)
Subunits: x * 45000, SDS-PAGE, x * 41000, calculated
Molecular weight: 41000 Da (x * 45000, SDS-PAGE, x * 41000, calculated); 45000 Da (x * 45000, SDS-PAGE, x * 41000, calculated)
pH optimum: 6-7
Temperature optimum: 50-60 °C
pH stability: 5-12 (after incubation at 50°C for 30 min); 6-9 (after incubation at 50°C for 24 h)
Thermal stability: 50 °C (after incubation for 30 min, stable at pH 5-12. After incubation for 24 h, stable at pH 6-9. Half-life about 80 h at pH 6.0)
Cloning: expression in Escherichia coli
Purification: recombinant enzyme

Roth, R.; Moodley, V.; van Zyl, P. Heterologous expression and optimized production of an Aspergillus aculeatus endo-1,4-beta-mannanase in Yarrowia lipolytica (2009), Mol. Biotechnol., 43, 112-120.
Organisms: Aspergillus aculeatus
Substrates and products: galactomannan + H2O -> ?
Cloning: expression in Yarrowia lipolytica
Application: synthesis (expression in Yarrowia lipolytica using beta-mannosidase's own secretion signal. Fed batch fermentations result in a 3.9fold increase in volumetric enzyme activity compared with batch fermentation, and a maximum titre of 26,139 nkat/ml)

Santos, C.R.; Squina, F.M.; Navarro, A.M.; Ruller, R.; Prade, R.; Murakami, M.T. Cloning, expression, purification, crystallization and preliminary X-ray diffraction studies of the catalytic domain of a hyperthermostable endo-1,4-beta-D-mannanase from Thermotoga petrophila RKU-1 (2010), Acta Crystallogr. Sect. F, 66, 1078-1081.
Organisms: Thermotoga petrophila, Thermotoga petrophila RKU-1
Protein: Tpet_1542 (A5IMX7) [Thermotoga petrophila, Thermotoga petrophila RKU-1]
Subunits: x * 44000, SDS-PAGE [Thermotoga petrophila]
Molecular weight: 44000 Da (x * 44000, SDS-PAGE) [Thermotoga petrophila]
Crystal structure: crystallization of catalytic domain. Crystals from conditions with phosphate or citrate salts as precipitant belong to space group P212121, resolution to 1.4 A, while a crystal from a condition with ethanol as precipitant belongs to space group I212121, resolution to 1.45 A [Thermotoga petrophila]
Cloning: expression in Escherichia coli [Thermotoga petrophila]

Jeon, S.D.; Yu, K.O.; Kim, S.W.; Han, S.O. A celluloytic complex from Clostridium cellulovorans consisting of mannanase B and endoglucanase E has synergistic effects on galactomannan degradation (2011), Appl. Microbiol. Biotechnol., 90, 565-572.
Organisms: Clostridium cellulovorans
Protein: member of glycoyl hydrolase family 26
Substrates and products: galactoglucomannan + H2O -> ?; guar gum + H2O -> ?; locust bean gum + H2O -> ?
Activators (+): an assembly of ManB with mini-CbpA, which contains a carbohydrate-binding module that provides proximity to insoluble substrates, increases the activity toward galactomannan from locust bean gum and guar gum 1.7- and 2.0fold over those without mini-CbpA
Specific activity: 2.2 µmol/min/mg (substrate guar gum, pH 7.0, 40°C); 12.2 µmol/min/mg (substrate locust bean gum, pH 7.0, 40°C); 18.5 µmol/min/mg (substrate glucomannan, pH 7.0, 40°C)
Subunits: x * 70000, SDS-PAGE, recombinant protein including His-tag
Molecular weight: 70000 Da (x * 70000, SDS-PAGE, recombinant protein including His-tag)
pH optimum: 7
Temperature optimum: 40 °C
Temperature range: 20-30 °C (more than 80% of maximum activity); 50 °C (rapid decrease in activity above)
Cloning: expression in Escherichia coli
Application: degradation (when assembled with the mini-CbpA, which contains a carbohydrate-binding module that provides proximity to insoluble substrates, a mixture of endoglucanase E and ManB at a molar ratio of 1:2 shows the highest synergistic effect of 2.4fold on locust bean gum degradation. The mixture at a ratio of 1:3 shows the highest synergistic effect of 2.8fold on guar gum)
Names used: ManB

Dilokpimol, A.; Nakai, H.; Gotfredsen, C.H.; Baumann, M.J.; Nakai, N.; Hachem, M.A.; Svensson, B. Recombinant production and characterisation of two related GH5 endo-beta-1,4-mannanases from Aspergillus nidulans FGSC A4 showing distinctly different transglycosylation capacity (2011), Biochim. Biophys. Acta, 1814, 1720-1729.
Organisms: Aspergillus nidulans, Aspergillus nidulans FGSC A4
Protein: manC (Q5AZ53), manA (Q5B7X2) (manC (Q5AZ53): member of glycosyl hydrolase family 5; manA (Q5B7X2): member of glycosyl hydrolase family 5) [Aspergillus nidulans, Aspergillus nidulans FGSC A4]
Substrates and products: guar gum glucomannan + H2O -> ? [Aspergillus nidulans, Aspergillus nidulans FGSC A4]; konjac glucomannan + H2O -> ? [Aspergillus nidulans, Aspergillus nidulans FGSC A4]; locust bean gum glucomannan + H2O -> ? [Aspergillus nidulans, Aspergillus nidulans FGSC A4]; Man-beta-1,4-Man-beta-1,4-Man-beta-1,4-Man + H2O -> 2 Man-beta-1,4-Man (increasing catalytic efficiency towards beta-1,4 mannooligosaccharides with the degree of polymerisation from 4 to 6; product: 64% of product) [Aspergillus nidulans, Aspergillus nidulans FGSC A4]; Man-beta-1,4-Man-beta-1,4-Man-beta-1,4-Man + H2O -> 2 Man-beta-1,4-Man (increasing catalytic efficiency towards beta-1,4-mannooligosaccharides with the degree of polymerisation from 4 to 6; product: 68% of product) [Aspergillus nidulans, Aspergillus nidulans FGSC A4]; Man-beta-1,4-Man-beta-1,4-Man-beta-1,4-Man-beta-1,4-Man + H2O -> Man-beta-1,4-Man-beta-1,4-Man + Man-beta-1,4-Man (increasing catalytic efficiency towards beta-1,4 mannooligosaccharides with the degree of polymerisation from 4 to 6; product: sole products) [Aspergillus nidulans]; Man-beta-1,4-Man-beta-1,4-Man-beta-1,4-Man-beta-1,4-Man + H2O -> Man-beta-1,4-Man-beta-1,4-Man + Man-beta-1,4-Man (increasing catalytic efficiency towards beta-1,4-mannooligosaccharides with the degree of polymerisation from 4 to 6; product: sole products) [Aspergillus nidulans]; Man-beta-1,4-Man-beta-1,4-Man-beta-1,4-Man-beta-1,4-Man-beta-1,4-Man + H2O -> Man-beta-1,4-Man + Man-beta-1,4-Man-beta-1,4-Man-beta-1,4-Man (increasing catalytic efficiency towards beta-1,4 mannooligosaccharides with the degree of polymerisation from 4 to 6; product: 88% of products) [Aspergillus nidulans]; Man-beta-1,4-Man-beta-1,4-Man-beta-1,4-Man-beta-1,4-Man-beta-1,4-Man + H2O -> Man-beta-1,4-Man + Man-beta-1,4-Man-beta-1,4-Man-beta-1,4-Man (increasing catalytic efficiency towards beta-1,4-mannooligosaccharides with the degree of polymerisation from 4 to 6; product: 88% of products) [Aspergillus nidulans]; enzyme displays good transgycosylation activity using mannotriose, melezitose and isomaltotriose as acceptors [Aspergillus nidulans, Aspergillus nidulans FGSC A4]; enzyme displays transglycosylation activity using only mannotriose as acceptor [Aspergillus nidulans, Aspergillus nidulans FGSC A4]
KM: 0.6 mM for Man-beta-1,4-Man-beta-1,4-Man-beta-1,4-Man-beta-1,4-Man (wild-type, pH 5.5, 37°C) [Aspergillus nidulans]; 1 mM for Man-beta-1,4-Man-beta-1,4-Man-beta-1,4-Man-beta-1,4-Man (mutant W283S, pH 5.5, 37°C) [Aspergillus nidulans]; 1.3 mM for Man-beta-1,4-Man-beta-1,4-Man-beta-1,4-Man-beta-1,4-Man (mutant W283S, pH 5.5, 37°C) [Aspergillus nidulans]; 1.6 mM for Man-beta-1,4-Man-beta-1,4-Man-beta-1,4-Man (mutant W283S, pH 5.5, 37°C) [Aspergillus nidulans]; 1.8 mM for Man-beta-1,4-Man-beta-1,4-Man-beta-1,4-Man-beta-1,4-Man (pH 5.5, 37°C) [Aspergillus nidulans]; 1.8 mM for Man-beta-1,4-Man-beta-1,4-Man-beta-1,4-Man (wild-type, pH 5.5, 37°C) [Aspergillus nidulans]; 2.8 mM for Man-beta-1,4-Man-beta-1,4-Man-beta-1,4-Man (mutant W283S, pH 5.5, 37°C) [Aspergillus nidulans]; 2.9 mM for Man-beta-1,4-Man-beta-1,4-Man-beta-1,4-Man (pH 5.5, 37°C) [Aspergillus nidulans]
kcat: 2.8 s-1 for Man-beta-1,4-Man-beta-1,4-Man-beta-1,4-Man (mutant W283S, pH 5.5, 37°C) [Aspergillus nidulans]; 67 s-1 for Man-beta-1,4-Man-beta-1,4-Man-beta-1,4-Man (pH 5.5, 37°C) [Aspergillus nidulans]; 98 s-1 for Man-beta-1,4-Man-beta-1,4-Man-beta-1,4-Man (mutant W283S, pH 5.5, 37°C) [Aspergillus nidulans]; 112 s-1 for Man-beta-1,4-Man-beta-1,4-Man-beta-1,4-Man (wild-type, pH 5.5, 37°C) [Aspergillus nidulans]; 117 s-1 for Man-beta-1,4-Man-beta-1,4-Man-beta-1,4-Man-beta-1,4-Man (mutant W283S, pH 5.5, 37°C) [Aspergillus nidulans]; 134 s-1 for Man-beta-1,4-Man-beta-1,4-Man-beta-1,4-Man-beta-1,4-Man (wild-type, pH 5.5, 37°C) [Aspergillus nidulans]; 148 s-1 for Man-beta-1,4-Man-beta-1,4-Man-beta-1,4-Man-beta-1,4-Man (mutant W283S, pH 5.5, 37°C) [Aspergillus nidulans]; 193 s-1 for Man-beta-1,4-Man-beta-1,4-Man-beta-1,4-Man-beta-1,4-Man (pH 5.5, 37°C) [Aspergillus nidulans]
kcat/KM: 23 mM-1 s-1 for Man-beta-1,4-Man-beta-1,4-Man-beta-1,4-Man (pH 5.5, 37°C) [Aspergillus nidulans]; 27 mM-1 s-1 for Man-beta-1,4-Man-beta-1,4-Man-beta-1,4-Man (mutant W283S, pH 5.5, 37°C) [Aspergillus nidulans]; 36 mM-1 s-1 for Man-beta-1,4-Man-beta-1,4-Man-beta-1,4-Man (mutant W283S, pH 5.5, 37°C) [Aspergillus nidulans]; 61 mM-1 s-1 for Man-beta-1,4-Man-beta-1,4-Man-beta-1,4-Man (wild-type, pH 5.5, 37°C) [Aspergillus nidulans]; 109 mM-1 s-1 for Man-beta-1,4-Man-beta-1,4-Man-beta-1,4-Man-beta-1,4-Man (pH 5.5, 37°C) [Aspergillus nidulans]; 115 mM-1 s-1 for Man-beta-1,4-Man-beta-1,4-Man-beta-1,4-Man-beta-1,4-Man (mutant W283S, pH 5.5, 37°C) [Aspergillus nidulans]; 118 mM-1 s-1 for Man-beta-1,4-Man-beta-1,4-Man-beta-1,4-Man-beta-1,4-Man (mutant W283S, pH 5.5, 37°C) [Aspergillus nidulans]; 215 mM-1 s-1 for Man-beta-1,4-Man-beta-1,4-Man-beta-1,4-Man-beta-1,4-Man (wild-type, pH 5.5, 37°C) [Aspergillus nidulans]
Post-translational modification: glycoprotein (treatment by endoglycosidase H decreases molecular mass to 46000 Da) [Aspergillus nidulans]; glycoprotein (treatment by endoglycosidase H decreases molecular mass to 51000 Da) [Aspergillus nidulans]
Variants: S289W (mutation lowers KM for mannooligosaccharides by 30-45% and increases transglycosylation yield by 50% compared to wild-type) [Aspergillus nidulans]; W283S (mutation in subsite +1, mutation results in increase in KM value, reduction in the transglycosylation yield by 30-45% and decrease in activity towards mannans) [Aspergillus nidulans]
Subunits: x * 56000, SDS-PAGE, x * 43847, calculated [Aspergillus nidulans]; x * 56000, SDS-PAGE, x * 46644, calculated [Aspergillus nidulans]
Molecular weight: 43847 Da (x * 56000, SDS-PAGE, x * 43847, calculated) [Aspergillus nidulans]; 46644 Da (x * 56000, SDS-PAGE, x * 46644, calculated) [Aspergillus nidulans]; 56000 Da (x * 56000, SDS-PAGE, x * 43847, calculated) [Aspergillus nidulans]; 56000 Da (x * 56000, SDS-PAGE, x * 46644, calculated) [Aspergillus nidulans]
pH optimum: 5.5 [Aspergillus nidulans]
pH range: 4.5-7 (more than 95% of maximum activity) [Aspergillus nidulans]
Temperature optimum: 50 °C [Aspergillus nidulans]
Thermal stability: 40 °C (3 h, 95% residual activity) [Aspergillus nidulans]
Cloning: expression in Pichia pastoris [Aspergillus nidulans]
Names used: ManA [Aspergillus nidulans]; ManC [Aspergillus nidulans]

Yamabhai, M.; Buranabanyat, B.; Jaruseranee, N.; Songsiriritthigul, C. Efficient E. coli expression systems for the production of recombinant beta-mannanases and other bacterial extracellular enzymes (2011), Bioeng. Bugs, 2, 45-49.
Organisms: Bacillus subtilis
Protein: gmuG (O05512)
Substrates and products: 1,4-beta-D-mannan + H2O -> ?; glucomannan + H2O -> ?; locust bean gum + H2O -> ? (product: products are various manno-oligosaccharides of M2-M6 size and mannose); no substrate: guar gum, copra meal
Specific activity: 635 µmol/min/mg (pH 6.0, 60°C, substrate locust bean gum); 962 µmol/min/mg (pH 6.0, 60°C, substrate glucomannan); 2223 µmol/min/mg (pH 6.0, 60°C, substrate 1,4-beta-D-mannan)
pH optimum: 6
Temperature optimum: 60 °C
pH stability: 2-10 (50°C, stable for 30 min)
Thermal stability: 50 °C (pH 6.0, stable for 30 min, incubation without substrate); 60 °C (hlaf-life 4 min)
Cloning: expression in Escherichia coli
Application: synthesis (expression in Escherichia coli based on T7 RNA polymerase promoter and tac promoter systems. Both Escherichia coli OmpA signal peptide and native Bacillus signal peptide can be used efficiently for secretion of recombinant protein. Enzyme can be harvested from whole cell lysate, periplasmic extract or culture broth 4-20 h after induction by IPTG)

Zhao, W.; Zheng, J.; Zhou, H.B. A thermotolerant and cold-active mannan endo-1,4-beta-mannosidase from Aspergillus niger CBS 513.88: Constitutive overexpression and high-density fermentation in Pichia pastoris (2011), Biores. Technol., 102, 7538-7547.
Organisms: Aspergillus niger, Aspergillus niger CBS 513.88
Substrates and products: locust bean gum + H2O -> ? [Aspergillus niger, Aspergillus niger CBS 513.88]
Specific activity: 1139 µmol/min/mg (pH 5.0, 40°C) [Aspergillus niger]
Variants: gene optimization according to the codon usage bias in Pichia pastoris and synthesis by splicing overlap extension PCR [Aspergillus niger]
Subunits: x * 37700, calculated [Aspergillus niger]
Molecular weight: 37700 Da (x * 37700, calculated) [Aspergillus niger]
pH optimum: 5 [Aspergillus niger]
Temperature optimum: 45 °C [Aspergillus niger]
Temperature range: 5-60 °C (recombinant enzyme, more than 30% of maximum activity within) [Aspergillus niger]
Thermal stability: 90 °C (half-life 15 min) [Aspergillus niger]
Cloning: expression in Pichia pastoris [Aspergillus niger]
Application: synthesis (development of a fed-batch strategy for engineered enzyme, using high cell-density fermentation. Mannanase activity reaches 5069 U/ml after cultivation for 56 h in 50 l fermenter) [Aspergillus niger]
Names used: Man26A [Aspergillus niger]